Regulated operon: aroC
Organism: Bacillus subtilis 168
Source: DBTBS 4.1

Genes
Genes Synonyms Direction Genome position Function COG ID
aroC
- 2412706..2413473 COG0710E

Operon evidence: Northern blotting (0.9 kb transcript); downstream gene is on the opposite strand
Reference: Azevedo V, et al. (1993), Genbank L09228

Promoters

No Data

Terminator

Terminator sequence Absolute position Position from stop codon Free energy [kcal/mol] Downstream of
AAAAACTCAAGCTATATAGCTTGAGTTTTTTTAATTATGG
     >>>>>>>>    <<<<<<<<
2412673..2412692
14..33
-12.6
aroC
